EC 1.14.11.16: peptide-aspartate beta-dioxygenase (BRENDA) (part 2 of 2)

Tang, C.; Hou, Y.; Wang, H.; Wang, K.; Xiang, H.; Wan, X.; Xia, Y.; Li, J.; Wei, W.; Xu, S.; Lei, Z.; Pawlik, T.M.; Wang, H.; Wu, M.; Shen, F. Aspartate beta-hydroxylase disrupts mitochondrial DNA stability and function in hepatocellular carcinoma (2017), Oncogenesis, 6, e362 .
Organisms: Homo sapiens
Protein: ASPH (Q12797)
Expression: up-regulated (increased expression of aspartate beta-hydroxylase in hepatocellular carcinoma tissues is associated with tumor invasiveness and a worse prognosis. Aspartate beta-hydroxylase overexpression in hepatocellular carcinoma tissues is correlated with decreased copy numbers of displacement loop (D-loop) and NADH dehydrogenase subunit 1 and enhanced D-loop mutation, suggesting the disrupted mitochondrial DNA (mtDNA) stability. The reduced mtDNA copy numbers are associated with aggressive clinicopathological features of hepatocellular carcinoma. The loss of mtDNA integrity induced by enforced expression of Aspartate beta-hydroxylase is accompanied with mitochondrial dysfunction, which is characterized by the aberrant mitochondrial membrane potential, decreased ATP generation and enhanced reactive oxygen species. The enzyme interacts with histone H2A member X. Overexpression of aspartate beta-hydroxylase diminishes the interaction between histone H2A member X and mitochondrial transcription factor A (mtTFA), an important DNA-binding protein for mtDNA replication, which then reduced the binding of mtTFA to D-loop region. Overexpression of aspartate beta-hydroxylase disrupts the mtDNA integrity through H2AX-mtTFA signal, thereby affecting mitochondrial functions in hepatocellular carcinoma)
Localisation: mitochondrion
Source tissue: hepatoma cell line (increased expression of aspartate beta-hydroxylase in hepatocellular carcinoma tissues is associated with tumor invasiveness and a worse prognosis. Aspartate beta-hydroxylase overexpression in hepatocellular carcinoma tissues is correlated with decreased copy numbers of displacement loop (D-loop) and NADH dehydrogenase subunit 1 and enhanced D-loop mutation, suggesting the disrupted mitochondrial DNA (mtDNA) stability. The reduced mtDNA copy numbers are associated with aggressive clinicopathological features of hepatocellular carcinoma. The loss of mtDNA integrity induced by enforced expression of Aspartate beta-hydroxylase is accompanied with mitochondrial dysfunction, which is characterized by the aberrant mitochondrial membrane potential, decreased ATP generation and enhanced reactive oxygen species. The enzyme interacts with histone H2A member X. Overexpression of aspartate beta-hydroxylase diminishes the interaction between histone H2A member X and mitochondrial transcription factor A (mtTFA), an important DNA-binding protein for mtDNA replication, which then reduced the binding of mtTFA to D-loop region. Overexpression of aspartate beta-hydroxylase disrupts the mtDNA integrity through H2AX-mtTFA signal, thereby affecting mitochondrial functions in hepatocellular carcinoma)
Names used: aspartate beta-hydroxylase; ASPH

Dong, X.; Lin, Q.; Aihara, A.; Li, Y.; Huang, C.K.; Chung, W.; Tang, Q.; Chen, X.; Carlson, R.; Nadolny, C.; Gabriel, G.; Olsen, M.; Wands, J.R. Aspartate beta-hydroxylase expression promotes a malignant pancreatic cellular phenotype (2015), Oncotarget, 6, 1231-1248 .
Organisms: Homo sapiens
Protein: ASPH (Q12797)
Function: drug target (a small molecule inhibitor (MO-I-1100) of beta-hydroxylase activity is developed and found to reduce pancreatic cancer growth by downregulating the Notch signaling pathway); metabolism (the enzyme catalyzes the hydroxylation of epidermal growth factor (EGF)-like repeats in Notch receptors and ligands. It is highly overexpressed in pancreatic cancer. The upregulation confers a malignant phenotype characterized by enhanced cell proliferation, migration, invasion and colony formation in vitro as well as pancreatic cancer tumor growth in vivo. The transforming properties of aspartate beta-hydroxylase depend on enzymatic activity. The enzyme links pancreatic cancer growth factor signaling cascades to Notch activation)
Expression: up-regulated (the enzyme is highly overexpressed in pancreatic cancer. Upregulation of the enzyme confers a malignant phenotype characterized by enhanced cell proliferation, migration, invasion and colony formation in vitro as well as pancreatic cancer tumor growth in vivo. The transforming properties of aspartate beta-hydroxylase depend on enzymatic activity)
Source tissue: pancreatic ductal adenocarcinoma cell
Molecular weight: 86000 Da
Names used: ASPH

Ma, M.; Hua, S.; Li, G.; Wang, S.; Cheng, X.; He, S.; Wu, P.; Chen, X. Prolyl hydroxylase domain protein 3 and asparaginyl hydroxylase factor inhibiting HIF-1 levels are predictive of tumoral behavior and prognosis in hepatocellular carcinoma (2017), Oncotarget, 8, 12983-13002 .
Organisms: Homo sapiens
Protein: HIF1AN (Q9NWT6) (cf. EC 1.14.11.30)
Function: drug target (downregulation of prolyl hydroxylase domain 3 and asparaginyl hydroxylase factor inhibiting (FIH) in hepatocellular carcinoma is associated with more aggressive tumor behavior and a poor prognosis. Both enzymes may be potential therapeutic targets for treatment of hepatocellular carcinoma); metabolism (hypoxia-inducible factors (HIFs) are key regulators in oxygen homeostasis. Their stabilization and activity are regulated by prolyl hydroxylase domain (PHD)-1, -2, -3 and asparaginyl hydroxylase factor inhibiting HIF-1 factor inhibiting HIF (FIH)); physiological function (hypoxia-inducible factors (HIFs) are key regulators in oxygen homeostasis. Their stabilization and activity are regulated by prolyl hydroxylase domain (PHD)-1, -2, -3 and asparaginyl hydroxylase factor inhibiting (FIH))
Expression: down-regulated (downregulation of asparaginyl hydroxylase factor inhibiting (FIH) in hepatocellular carcinoma is associated with more aggressive tumor behavior and a poor prognosis)
Source tissue: hepatoma cell line
Names used: asparaginyl hydroxylase factor inhibiting HIF-1; FIH

Tomimaru, Y.; Mishra, S.; Safran, H.; Charpentier, K.P.; Martin, W.; De Groot, A.S.; Gregory, S.H.; Wands, J.R. Aspartate-beta-hydroxylase induces epitope-specific T cell responses in hepatocellular carcinoma (2015), Vaccine, 33, 1256-1266 .
Organisms: Homo sapiens
Protein: ASPH (Q12797)
Function: metabolism (the enzyme induces epitope-specific T cell responses in hepatocellular carcinoma)
Expression: up-regulated (the enzyme is overexpressed in hepatocellular carcinoma and promotes a malignant phenotype)
Localisation: membrane (transmembrane protein)
Source tissue: hepatoma cell line
Names used: aspartate-beta-hydroxylase; ASPH

Brewitz, L.; Tumber, A.; Zhang, X.; Schofield, C.J. Small-molecule active pharmaceutical ingredients of approved cancer therapeutics inhibit human aspartate/asparagine-beta-hydroxylase (2020), Bioorg. Med. Chem., 28, 115675 .
Organisms: Homo sapiens
Protein: ASPH (Q12797)
Substrates and products: peptide-L-aspartate + 2-oxoglutarate + O2 -> peptide-3-hydroxy-L-aspartate + succinate + CO2 (the substrate is the synthetic thioether linked cyclic peptide hFX-CP101-119. It is designed based on 19 EGFD1 amino acid residues of the sequence of human coagulation factor X (hFX amino acids 101-119))
Metals and ions: Fe2+ (Fe2+-dependent enzyme)
Inhibitors (-): (R)-gossypol; belinostat; bleomycin A2; midostaurin; mithramycin A; navitoclax; obatoclax; plicamycin; pyridine-2,4-dicarboxylic acid; tubacin; vemurafenib; venetoclax
IC50: 0.00002 mM for pyridine-2,4-dicarboxylic acid (pH 7.5, 20°C); 0.00025 mM for (R)-gossypol (pH 7.5, 20°C); 0.00103 mM for navitoclax (pH 7.5, 20°C); 0.0014 mM for venetoclax (pH 7.5, 20°C); 0.00147 mM for bleomycin A2 (pH 7.5, 20°C); 0.00338 mM for vemurafenib (pH 7.5, 20°C); 0.00412 mM for tubacin (pH 7.5, 20°C); 0.00749 mM for belinostat (pH 7.5, 20°C); 0.00943 mM for midostaurin (pH 7.5, 20°C); 0.0095 mM for mithramycin A (pH 7.5, 20°C); 0.0129 mM for obatoclax (pH 7.5, 20°C); 0.0132 mM for plicamycin (pH 7.5, 20°C)
Function: physiological function (the enzyme catalyses the hydroxylation of Asp/Asn-residues of epidermal growth factor-like domains)
Expression: up-regulated (upregulated on the cell surface of invasive cancer cells)
Cloning: N-terminally His6-tagged human AspH315-758 (His6-AspH315-758) is produced in Escherichia coli BL21 (DE3) cells
Names used: aspartate/asparagine-beta-hydroxylase; ASPH

Huang, C.K.; Iwagami, Y.; Zou, J.; Casulli, S.; Lu, S.; Nagaoka, K.; Ji, C.; Ogawa, K.; Cao, K.Y.; Gao, J.S.; Carlson, R.I.; Wands, J.R. Aspartate beta-hydroxylase promotes cholangiocarcinoma progression by modulating RB1 phosphorylation (2018), Cancer Lett., 429, 1-10 .
Organisms: Mus musculus
Protein: Asph (Q8BSY0)
Function: drug target (the enzyme (ASPH) may be a potential therapeutic target in CCA patients having the IDH1/2 wild-type genotype); malfunction (knockdown of enzyme (ASPH) expression inhibits cholangiocarcinoma development and growth by reducing retinoblastoma protein (RB1) inhibition); physiological function (the enzyme (ASPH) is involved in cholangiocarcinoma growth, progression and induction of cell senescence. The protein interaction between RB1 and the CDK complexes is modulated by ASPH expression)
Names used: aspartate beta-hydroxylase; ASPH

Barboro, P.; Benelli, R.; Tosetti, F.; Costa, D.; Capaia, M.; Astigiano, S.; Vene, R.; Poggi, A.; Ferrari, N. Aspartate beta-hydroxylase targeting in castration-resistant prostate cancer modulates the NOTCH/HIF1alpha/GSK3beta crosstalk (2020), Carcinogenesis, 41, 1246-1252 .
Organisms: Homo sapiens
Source tissue: DU-145 cell; LNCaP cell; PC-3 cell
Application: medicine (ASPH gene alterations have prognostic value both in prostate cancer and castration-resistant prostate cancer patients. ASPH expression promotes a more aggressive malignant phenotype. In castration-resistant prostate cancer cells, inhibition of ASPH expression reduces cell proliferation, invasion and cyclin D1 expression through modulation of the NOTCH signaling. ASPH and HIF1alpha crosstalk might be transiently driven by the oxidative stress evidenced inside castration-resistant prostate cancer cells. ASPH silencing leads to increased phosphorylation of GSK3beta)

Brewitz, L.; Nakashima, Y.; Schofield, C.J. Synthesis of 2-oxoglutarate derivatives and their evaluation as cosubstrates and inhibitors of human aspartate/asparagine-beta-hydroxylase (2020), Chem. Sci., 12, 1327-1342 .
Organisms: Homo sapiens
Protein: ASPH (Q12797)
Inhibitors (-): (1S,2S,4R)-3-oxalobicyclo[2.2.1]hept-5-ene-2-carboxylic acid; 1-oxalocyclopropane-1-carboxylic acid; 2,2-dimethyl-4-oxopentanedioic acid; 2-(2-methylpropyl)-4-oxopentanedioic acid; 2-(3,3-dimethylbutyl)-4-oxopentanedioic acid; 2-benzyl-4-oxopentanedioic acid; 2-ethyl-4-oxopentanedioic acid; 2-oxalocyclopropane-1-carboxylic acid; 2-oxo-3-(3-phenylpropyl)pentanedioic acid; 2-oxo-3-propylpentanedioic acid; 2-oxo-3-[[4-(trifluoromethoxy)phenyl]methyl]pentanedioic acid; 2-oxo-4-(3-phenylpropyl)pentanedioic acid; 2-oxo-4-propylpentanedioic acid; 2-[(naphthalen-2-yl)methyl]-4-oxopentanedioic acid; 3-(3,3-dimethylbutyl)-2-oxopentanedioic acid; 3-benzyl-2-oxopentanedioic acid; 3-ethyl-2-oxopentanedioic acid; 3-[(3,5-dimethylphenyl)methyl]-2-oxopentanedioic acid; 3-[(4-fluorophenyl)methyl]-2-oxopentanedioic acid; 3-[(4-methoxyphenyl)methyl]-2-oxopentanedioic acid; 5-oxalothiophene-2-carboxylic acid
IC50: 0.00017 mM for 2-[(naphthalen-2-yl)methyl]-4-oxopentanedioic acid (pH 7.5, 20°C); 0.00025 mM for 2-oxo-4-(3-phenylpropyl)pentanedioic acid (pH 7.5, 20°C); 0.0003 mM for 2,2-dimethyl-4-oxopentanedioic acid (pH 7.5, 20°C); 0.00043 mM for 2-benzyl-4-oxopentanedioic acid (pH 7.5, 20°C); 0.00047 mM for 2-oxo-4-propylpentanedioic acid (pH 7.5, 20°C); 0.00051 mM for 2-(2-methylpropyl)-4-oxopentanedioic acid (pH 7.5, 20°C); 0.00052 mM for 2-oxalocyclopropane-1-carboxylic acid (pH 7.5, 20°C); 0.00061 mM for 2-ethyl-4-oxopentanedioic acid (pH 7.5, 20°C); 0.0007 mM for 2-(3,3-dimethylbutyl)-4-oxopentanedioic acid (pH 7.5, 20°C); 0.0016 mM for 3-benzyl-2-oxopentanedioic acid (pH 7.5, 20°C); 0.0026 mM for 3-[(4-fluorophenyl)methyl]-2-oxopentanedioic acid (pH 7.5, 20°C); 0.0033 mM for 1-oxalocyclopropane-1-carboxylic acid (pH 7.5, 20°C); 0.0036 mM for 3-[(4-methoxyphenyl)methyl]-2-oxopentanedioic acid (pH 7.5, 20°C); 0.0047 mM for 3-[(3,5-dimethylphenyl)methyl]-2-oxopentanedioic acid (pH 7.5, 20°C); 0.0057 mM for 2-oxo-3-propylpentanedioic acid (pH 7.5, 20°C); 0.0063 mM for 2-oxo-3-[[4-(trifluoromethoxy)phenyl]methyl]pentanedioic acid (pH 7.5, 20°C); 0.0068 mM for 2-oxo-3-(3-phenylpropyl)pentanedioic acid (pH 7.5, 20°C); 0.012 mM for 3-ethyl-2-oxopentanedioic acid (pH 7.5, 20°C); 0.0129 mM for 5-oxalothiophene-2-carboxylic acid (pH 7.5, 20°C); 0.0193 mM for (1S,2S,4R)-3-oxalobicyclo[2.2.1]hept-5-ene-2-carboxylic acid (pH 7.5, 20°C); 0.0482 mM for 3-(3,3-dimethylbutyl)-2-oxopentanedioic acid (pH 7.5, 20°C)

Brewitz, L.; Tumber, A.; Thalhammer, A.; Salah, E.; Christensen, K.E.; Schofield, C.J. Synthesis of novel pyridine-carboxylates as small-molecule inhibitors of human aspartate/asparagine-beta-hydroxylase (2020), ChemMedChem, 15, 1139-1149 .
Organisms: Homo sapiens
Protein: ASPH (Q12797)
Substrates and products: peptide-L-aspartate + 2-oxoglutarate + O2 -> peptide-3-hydroxy-L-aspartate + succinate + CO2 (the enzyme accepts epidermal growth factor-like domain (EGFD) substrates with a noncanonical (i. e., Cys 1-2, 3-4, 5-6) disulfide pattern. Synthetic thioether linked cyclic peptide, hFX-CP101-119 is used as substrate. hFX-CP101-119 is designed based on 19 EGFD1 amino acid residues of the sequence of human coagulation factor X (hFX amino acids 101-119))
Inhibitors (-): 3-((3-phenylpropyl)amino)pyridine-2,4-dicarboxylic acid; 3-((4-(trifluoromethyl)benzyl)amino)pyridine-2,4-dicarboxylic acid; 3-((4-chlorophenethyl)amino)pyridine-2,4-dicarboxylic acid; 3-((4-methoxybenzyl)amino)pyridine-2,4-dicarboxylic acid; 3-((4-phenylbutyl)amino)pyridine-2,4-dicarboxylic acid; 3-((cyclohexylmethyl)amino)pyridine-2,4-dicarboxylic acid; 3-(2-aminoanilino)pyridine-2,4-dicarboxylic acid; 3-(2-carboxyanilino)pyridine-2,4-dicarboxylic acid; 3-(2-fluoroanilino)pyridine-2,4-dicarboxylic acid; 3-(2-methoxyanilino)pyridine-2,4-dicarboxylic acid; 3-(2-methylanilino)pyridine-2,4-dicarboxylic acid; 3-(2-nitroanilino)pyridine-2,4-dicarboxylic acid; 3-(benzylamino)pyridine-2,4-dicarboxylic acid; 3-(phenethylamino)pyridine-2,4-dicarboxylic acid; 3-anilinopyridine-2,4-dicarboxylic acid; 3-[2-(methylsulfanyl)anilino]pyridine-2,4-dicarboxylic acid; pyridine-2,3-dicarboxylic acid; pyridine-2,4-dicarboxylic acid; pyridine-2,6-dicarboxylic acid; rac-3-((1-phenylethyl)amino)pyridine-2,4-dicarboxylic acid; rac-3-((1-phenylpropyl)amino)pyridine-2,4-dicarboxylic acid
IC50: 0.00003 mM for pyridine-2,4-dicarboxylic acid (pH 7.5, 20°C); 0.00028 mM for rac-3-((1-phenylethyl)amino)pyridine-2,4-dicarboxylic acid (pH 7.5, 20°C); 0.00051 mM for pyridine-2,3-dicarboxylic acid (pH 7.5, 20°C); 0.00058 mM for 3-((4-methoxybenzyl)amino)pyridine-2,4-dicarboxylic acid (pH 7.5, 20°C); 0.00122 mM for rac-3-((1-phenylpropyl)amino)pyridine-2,4-dicarboxylic acid (pH 7.5, 20°C); 0.00186 mM for 3-((4-(trifluoromethyl)benzyl)amino)pyridine-2,4-dicarboxylic acid (pH 7.5, 20°C); 0.00367 mM for 3-((4-chlorophenethyl)amino)pyridine-2,4-dicarboxylic acid (pH 7.5, 20°C); 0.00395 mM for 3-(benzylamino)pyridine-2,4-dicarboxylic acid (pH 7.5, 20°C); 0.00467 mM for 3-(2-aminoanilino)pyridine-2,4-dicarboxylic acid (pH 7.5, 20°C); 0.00548 mM for pyridine-2,6-dicarboxylic acid (pH 7.5, 20°C); 0.00766 mM for 3-(phenethylamino)pyridine-2,4-dicarboxylic acid (pH 7.5, 20°C); 0.0104 mM for 3-(2-carboxyanilino)pyridine-2,4-dicarboxylic acid (pH 7.5, 20°C); 0.0108 mM for 3-((4-phenylbutyl)amino)pyridine-2,4-dicarboxylic acid (pH 7.5, 20°C); 0.0109 mM for 3-((3-phenylpropyl)amino)pyridine-2,4-dicarboxylic acid (pH 7.5, 20°C); 0.0129 mM for 3-(2-methylanilino)pyridine-2,4-dicarboxylic acid (pH 7.5, 20°C); 0.0131 mM for 3-((cyclohexylmethyl)amino)pyridine-2,4-dicarboxylic acid (pH 7.5, 20°C); 0.0138 mM for 3-(2-methoxyanilino)pyridine-2,4-dicarboxylic acid (pH 7.5, 20°C); 0.0161 mM for 3-(2-nitroanilino)pyridine-2,4-dicarboxylic acid (pH 7.5, 20°C); 0.0161 mM for 3-[2-(methylsulfanyl)anilino]pyridine-2,4-dicarboxylic acid (pH 7.5, 20°C); 0.0221 mM for 3-(2-fluoroanilino)pyridine-2,4-dicarboxylic acid (pH 7.5, 20°C); 0.0388 mM for 3-anilinopyridine-2,4-dicarboxylic acid (pH 7.5, 20°C)
Function: drug target (the enzyme is a potential medicinal chemistry target for anticancer therapy)
Source tissue: the enzyme is present on the cell surface of invasive cancer cells
Cloning: N-terminally His6-tagged human AspH315-758 (His6-AspH315-758) was produced in Escherichia coli BL21 (DE3) cells using a pET-28a(+) vector
Names used: aspartate/asparagine-beta-hydroxylase; ASPH

Brewitz, L.; Tumber, A.; Schofield, C.J. Kinetic parameters of human aspartate/asparagine-beta-hydroxylase suggest that it has a possible function in oxygen sensing (2020), J. Biol. Chem., 295, 7826-7838 .
Organisms: Homo sapiens
Protein: ASPH (Q12797)
Natural substrates and products: peptide-L-aspartate + 2-oxoglutarate + O2 -> peptide-3-hydroxy-L-aspartate + succinate + CO2 (the enzyme catalyzes the post-translational hydroxylation of Asp and Asn residues in epidermal growth factor-like domains)
Substrates and products: [thioether-linked cyclic peptide hFX-CP101-119]-L-aspartate + 2-oxoglutarate + O2 -> [thioether-linked cyclic peptide hFX-CP101-119]-3-hydroxy-L-aspartate + succinate + CO2 (the enzyme accepts substrates with a noncanonical EGFD disulfide connectivity (i.e. the Cys 1-2, 3-4, 5-6 disulfide pattern). Stable cyclic thioether analogues of the noncanonical EGFD AspH substrates are developed to avoid disulfide shuffling)
Metals and ions: Fe2+ (Fe2+-dependent enzyme)
KM: 0.0006 mM for 2-oxoglutarate (pH 7.5, 20°C); 0.0012 mM for [thioether-linked cyclic peptide hFX-CP101-119]-L-aspartate (pH 7.5, 20°C); 0.426 mM for O2 (pH 7.5, 20°C)
kcat: 0.19 s-1 for 2-oxoglutarate (pH 7.5, 20°C); 0.2 s-1 for [thioether-linked cyclic peptide hFX-CP101-119]-L-aspartate (pH 7.5, 20°C); 0.23 s-1 for O2 (pH 7.5, 20°C)
kcat/KM: 0.54 mM-1 s-1 for O2 (pH 7.5, 20°C); 170 mM-1 s-1 for [thioether-linked cyclic peptide hFX-CP101-119]-L-aspartate (pH 7.5, 20°C); 320 mM-1 s-1 for 2-oxoglutarate (pH 7.5, 20°C)
Function: physiological function (the enzyme catalyzes the post-translational hydroxylation of Asp and Asn residues in epidermal growth factor-like domains)
Cloning: expression in Escherichia coli
Names used: aspartate/asparagine-beta-hydroxylase; ASPH

Greve, J.M.; Pinkham, A.M.; Thompson, Z.; Cowan, J.A. Active site characterization and activity of the human aspartyl (asparaginyl) beta-hydroxylase (2021), Metallomics, 13, mfab056 .
Organisms: Homo sapiens
Protein: ASPH (Q12797)
Substrates and products: [factor X first EGF-like domain]-L-aspartate + 2-oxoglutarate + O2 -> [factor X first EGF-like domain]-3-hydroxy-L-aspartate + succinate + CO2
Metals and ions: Ca2+ (the enzyme binds divalent calcium, high-affinity regulatory binding site for Ca2+); Fe2+ (nonheme Fe2+-dependent enzyme)
KM: 0.086 mM for [factor X first EGF-like domain]-L-aspartate (pH and temperature not specified in the publication)
kcat: 1.23 s-1 for [factor X first EGF-like domain]-L-aspartate (pH and temperature not specified in the publication)
kcat/KM: 15 mM-1 s-1 for [factor X first EGF-like domain]-L-aspartate (pH and temperature not specified in the publication)
Variants: D721A (activity is 20% compared to wild-type activity); E617A (activity is 100% compared to wild-type activity)
Names used: aspartyl/asparaginyl beta-hydroxylase; HAAH

Pfeffer, I.; Brewitz, L.; Krojer, T.; Jensen, S.A.; Kochan, G.T.; Kershaw, N.J.; Hewitson, K.S.; McNeill, L.A.; Kramer, H.; Muenzel, M.; Hopkinson, R.J.; Oppermann, U.; Handford, P.A.; McDonough, M.A.; Schofield, C.J. Aspartate/asparagine-beta-hydroxylase crystal structures reveal an unexpected epidermal growth factor-like domain substrate disulfide pattern (2019), Nat. Commun., 10, 4910 .
Organisms: Homo sapiens
Protein: ASPH (Q12797)
Natural substrates and products: peptide-L-aspartate + 2-oxoglutarate + O2 -> peptide-3-hydroxy-L-aspartate + succinate + CO2 (the enzyme catalyses hydroxylation of asparaginyl- and aspartyl-residues in epidermal growth factor-like domains)
Substrates and products: peptide-L-aspartate + 2-oxoglutarate + O2 -> peptide-3-hydroxy-L-aspartate + succinate + CO2
Metals and ions: Fe2+ (Fe(II)-binding employs only two Fe(II)-binding ligands (His679/His725))
Function: physiological function (the enzyme catalyses hydroxylation of asparaginyl- and aspartyl-residues in epidermal growth factor-like domains)
Localisation: endoplasmic reticulum (membrane-anchored enzyme, whose C-terminal oxygenase and tetratricopeptide repeat domains present in the ER lumen)
Crystal structure: crystals of N-terminally His6-tagged AspH562-758 are grown by the vapour diffusion method at 20°C in sitting drops, crystal structures of the enzyme, with and without substrate
Cloning: the N-terminally His6-tagged AspH315-758 is transformed into Escherichia coli BL21 (DE3) cells
Names used: aspartate/asparagine-beta-hydroxylase

Brewitz, L.; Tumber, A.; Pfeffer, I.; McDonough, M.A.; Schofield, C.J. Aspartate/asparagine-beta-hydroxylase a high-throughput mass spectrometric assay for discovery of small molecule inhibitors (2020), Sci. Rep., 10, 8650 .
Organisms: Homo sapiens
Protein: ASPH (Q12797)
Natural substrates and products: peptide-L-aspartate + 2-oxoglutarate + O2 -> peptide-3-hydroxy-L-aspartate + succinate + CO2 (the enzyme catalyses hydroxylation of asparaginyl- and aspartyl-residues in epidermal growth factor-like domains)
Substrates and products: peptide-L-aspartate + 2-oxoglutarate + O2 -> peptide-3-hydroxy-L-aspartate + succinate + CO2
Inhibitors (-): AS-8351; ciclopirox olamine; Co2+; daprodustat; deferasirox; deferiprone; deferoxamine mesylate; desidustat; ebselen; GSK-J1; IOX1; JIB-04; L-mimosine; ML324; Mn2+; molidustat; Ni2+; NOFD; PBIT; roxadustat; TC-E 5002; vadadustat; Zn2+
IC50: 0.00005 mM for Zn2+ (pH 7.5, 20°C); 0.00007 mM for IOX1 (pH 7.5, 20°C); 0.00012 mM for ebselen (pH 7.5, 20°C); 0.00014 mM for PBIT (pH 7.5, 20°C); 0.00017 mM for Ni2+ (pH 7.5, 20°C); 0.00039 mM for Co2+ (pH 7.5, 20°C); 0.00208 mM for deferasirox (pH 7.5, 20°C); 0.00307 mM for AS-8351 (pH 7.5, 20°C); 0.00316 mM for deferoxamine mesylate (pH 7.5, 20°C); 0.00424 mM for JIB-04 (pH 7.5, 20°C); 0.00439 mM for ciclopirox olamine (pH 7.5, 20°C); 0.00439 mM for vadadustat (pH 7.5, 20°C); 0.00465 mM for ML324 (pH 7.5, 20°C); 0.00489 mM for deferiprone (pH 7.5, 20°C); 0.00506 mM for Mn2+ (pH 7.5, 20°C); 0.00506 mM for L-mimosine (pH 7.5, 20°C); 0.00666 mM for TC-E 5002 (pH 7.5, 20°C); 0.0111 mM for daprodustat (pH 7.5, 20°C); 0.01342 mM for molidustat (pH 7.5, 20°C); 0.01547 mM for NOFD (pH 7.5, 20°C); 0.0163 mM for desidustat (pH 7.5, 20°C); 0.0194 mM for roxadustat (pH 7.5, 20°C); 0.129 mM for GSK-J1 (pH 7.5, 20°C)
Crystal structure: sitting drop vapor diffusion method at 4°C
Cloning: N-terminally His6-tagged human AspH315-758 (His6-AspH315-758) is produced in Escherichia coli BL21 (DE3) cells using a pET-28a(+) vector